Pathway figure: Dopaminergic modulation of immune responses in PD: DR‐independent mechanism
Paper: Dopaminergic regulation of inflammation and immunity in Parkinson's disease: friend or foe?. Alessia Furgiuele, et al. Clin Transl Immunology. 2023;12(10):e1469. PMC10540835, F2

Caption: Dopaminergic modulation of immune responses in PD: DR‐independent mechanism. (i) Α and β‐ adrenoreceptors (AR) are expressed by human and animal immune cells and modulate their activity. (ii) Immune cells can synthesise and uptake DA since they express the tyrosine hydroxylase (TH) and the dopamine transporter (DAT). DAT and other transporters, such as the plasma membrane monoamine transporter (PMAT), can modulate DA activity on immune cells. (iii) Redox pathways and the generation of reactive oxygen metabolites, such as DA quinone (DAQ), are involved in DA‐immune regulation. The figure was created with BioRender.com.
